Kinetic measurements of one enzymatic reaction
Stevia rebaudiana: Hexosyltransferases (EC 2.4.1), UGT74G1 (Q6VAA6). Source: Functional genomics uncovers three glucosyltransferases involved in the synthesis of the major sweet glucosides of Stevia rebaudiana (PMID 15610349).
  forward direction; tissue leaf

Reaction: UDPglucose + Steviolbioside <-> UDP + Stevioside (SABIO-RK)